trioxacarcin A biosynthetic gene cluster from Streptomyces bottropensis DO-45 (MIBiG BGC0002141)

Organism: Streptomyces bottropensis DO-45 (NCBI taxon 42235)
Biosynthetic class: PKS
Locus: KP410250.1, positions 11766-74585. Evidence linking the locus to the compound: Knock-out studies; Enzymatic assays; Heterologous expression; Gene expression correlated with compound production
Annotation: completeness complete, quality questionable.

Compounds
- trioxacarcin A: SMILES C[C@H]1[C@H]([C@](C[C@@H](O1)O[C@H]2C[C@@H](C(=O)C3=C(C4=C(C=C(C5=C4O[C@@]6([C@@H]7[C@H]5O[C@]([C@]68CO8)(O7)C(OC)OC)O[C@H]9C[C@H]([C@]([C@@H](O9)C)(C(=O)C)O)O)C)C(=C23)OC)O)O)(C)O)OC(=O)C; bioactivity: antibacterial, cytotoxic; structure evidence: NMR; Mass spectrometry; X-ray crystallography; Chemical derivatisation; Total synthesis; database ids pubchem:49799758, chembl:CHEMBL1171076, chemspider:25059616

Genes, in cluster order
- AKT74254.1: TxnRg1. mutant: Reduced TXNA production
- AKT74255.1: TxnB1. predicted role: biosynthetic, additional; domain order NAD_binding_4
- AKT74256.1: TxnB2. predicted role: biosynthetic, additional; domains NTP_transf_3
- AKT74257.1: TxnB3. predicted role: biosynthetic, additional; domains DXP_synthase_N
- AKT74258.1: TxnB4. predicted role: biosynthetic, additional; mutant: Modified TXNA production
- AKT74259.1: TxnA4. predicted role: biosynthetic, additional; mutant: Reduced TXNA production; domain order PKS_AT
- AKT74260.1: TxnA3. predicted role: biosynthetic, additional; domain order ACP
- AKT74261.1: TxnA2. predicted role: biosynthetic; domain order PKS_KS(Iterative-KS)
- AKT74262.1: TxnA1. predicted role: biosynthetic; mutant: Abolished TXNA production; domain order PKS_KS(Iterative-KS)
- AKT74263.1: TxnRg2. predicted role: regulatory
- AKT74264.1: TxnRg3. predicted role: regulatory
- AKT74265.1: TxnRg4. predicted role: regulatory
- AKT74266.1: TxnP1. predicted role: biosynthetic; domain order CAL_domain
- AKT74267.1: TxnC1. predicted role: biosynthetic, additional; domain order Polyketide_cyc2 - Polyketide_cyc2
- AKT74268.1: TxnA5. predicted role: biosynthetic; domains ksIII
- AKT74269.1: TxnP2. predicted role: biosynthetic; domains HMGL-like
- AKT74270.1: TxnP3. predicted role: biosynthetic, additional
- AKT74271.1: TxnP4. predicted role: biosynthetic, additional; domain order PKS_KR
- AKT74272.1: TxnRr1. predicted role: transport
- AKT74273.1: TxnO1. predicted role: biosynthetic, additional; domain order PKS_ER
- AKT74274.1: TxnU1
- AKT74275.1: TxnO2. predicted role: biosynthetic, additional; mutant: Modified TXNA production; domains p450
- AKT74276.1: TxnU2
- AKT74277.1: TxnO3. predicted role: biosynthetic, additional; domains Pyr_redox_2
- AKT74278.1: TxnO4
- AKT74279.1: TxnH1. predicted role: biosynthetic, additional; domains PF00561
- AKT74280.1: TxnO5. predicted role: biosynthetic, additional; mutant: Modified TXNA production; domains p450
- AKT74281.1: TxnH2. predicted role: biosynthetic, additional; domains PF00561, Abhydrolase_6
- AKT74282.1: TxnB5. predicted role: biosynthetic, additional; domains RmlD_sub_bind
- AKT74283.1: TxnB6. predicted role: biosynthetic, additional; domains dTDP_sugar_isom
- AKT74284.1: TxnM1
- AKT74285.1: TxnB7
- AKT74286.1: TxnB8. predicted role: biosynthetic, additional
- AKT74287.1: TxnRr2. predicted role: transport
- AKT74288.1: TxnRg5
- AKT74289.1: TxnO6. predicted role: biosynthetic, additional; mutant: Reduced TXNA production; domains p450
- AKT74290.1: TxnO7
- AKT74291.1: TxnO8. predicted role: biosynthetic, additional
- AKT74292.1: TxnO9. domain order Polyketide_cyc2
- AKT74293.1: TxnC2. predicted role: biosynthetic, additional; mutant: Modified TXNA production; domain order PKS_KR
- AKT74294.1: TxnO10. predicted role: biosynthetic, additional
- AKT74295.1: TxnC3. predicted role: resistance; mutant: Modified TXNA production
- AKT74296.1: TxnB9. predicted role: biosynthetic; domains MGT
- AKT74297.1: TxnO11
- AKT74298.1: TxnU3
- AKT74299.1: TxnB10. predicted role: biosynthetic; domains MGT
- AKT74300.1: TxnC4. predicted role: biosynthetic, additional; mutant: Modified TXNA production; domain order PKS_KR
- AKT74301.1: TxnM2. predicted role: biosynthetic, additional
- AKT74302.1: TxnU4
- AKT74303.1: TxnB11. predicted role: biosynthetic, additional
- AKT74304.1: TxnB12. predicted role: biosynthetic; domains MGT
- AKT74305.1: TxnM3. predicted role: biosynthetic, additional
- AKT74306.1: TxnO12. predicted role: biosynthetic, additional; mutant: Modified TXNA production; domains p450
- AKT74307.1: TxnM4. predicted role: biosynthetic, additional
- AKT74308.1: TxnU5
- AKT74309.1: TxnRg6. predicted role: regulatory; mutant: Reduced TXNA production

References: PMID 30151879, PMID 29511509